MNXR147561: Transferred to 1.3.1.30 And 1.3.1.22

Reaction: H(+) + progesterone + NADPH = NADP(+) + 5alpha-pregnane-3,20-dione
Mass and charge balanced.
Compounds:
- H(+) (MNXM1; mnx:PROTON), H, charge 1, SMILES [H+]
- progesterone (MNXM730474; chebi:17026), C21H30O2, charge 0, SMILES CC(=O)[C@H]1CC[C@H]2[C@@H]3CCC4=CC(=O)CC[C@]4(C)[C@H]3CC[C@]12C
- NADPH (MNXM738702; chebi:57783), C21H26N7O17P3, charge -4, SMILES NC(=O)C1=CN([C@@H]2O[C@H](COP(=O)([O-])OP(=O)([O-])OC[C@H]3O[C@@H](N4C=NC5=C4N=CN=C5N)[C@H](OP(=O)([O-])[O-])[C@@H]3O)[C@@H](O)[C@H]2O)C=CC1
- NADP(+) (MNXM5; chebi:58349), C21H25N7O17P3, charge -3, SMILES NC(=O)C1=CC=C[N+]([C@@H]2O[C@H](COP(=O)([O-])OP(=O)([O-])OC[C@H]3O[C@@H](N4C=NC5=C4N=CN=C5N)[C@H](OP(=O)([O-])[O-])[C@@H]3O)[C@@H](O)[C@H]2O)=C1
- 5alpha-pregnane-3,20-dione (MNXM726449; chebi:28952), C21H32O2, charge 0, SMILES CC(=O)[C@H]1CC[C@H]2[C@@H]3CC[C@H]4CC(=O)CC[C@]4(C)[C@H]3CC[C@]12C
EC numbers: 1.3.1.22 (3-oxo-5alpha-steroid 4-dehydrogenase (NADP(+))); 1.3.1.30 (Transferred entry: 1.3.1.22)

The same reaction in each source database:
- BiGG HMR_2002 (Transferred to 1.3.1.30 And 1.3.1.22): H+ + Nicotinamide adenine dinucleotide phosphate - reduced + Prgstrn c = Nicotinamide adenine dinucleotide phosphate + 5alpha-Pregnane-3,20-dione
- KEGG R02208 (5alpha-pregnane-3,20-dione:NADP+ delta4-oxidoreductase): 5alpha-Pregnane-3,20-dione + NADP+ <=> Progesterone + NADPH + H+
- MetaCyc PROGESTERONE-5-ALPHA-REDUCTASE-RXN (5alpha-pregnan-3,20-dione:NADP+ 5-oxidoreductase; Delta4-steroid 5alpha-reductase (progesterone); steroid 5-alpha-reductase): 5alpha-dihydroprogesterone + NADP+ <= progesterone + NADPH + H+
- Rhea 21952: 5alpha-pregnane-3,20-dione + NADP(+) = progesterone + NADPH + H(+)
- SABIO-RK 2180: NADP+ + 5alpha-Pregnane-3,20-dione = H+ + NADPH + Progesterone
- ModelSEED rxn01583 (5alpha-pregnane-3,20-dione:NADP+ 5-oxidoreductase; 5alpha-pregnan-3,20-dione:NADP+ 5-oxidoreductase; 5alpha-pregnane-3,20-dione:NADP+ delta4-oxidoreductase; R02208; delta4-steroid 5alpha-reductase (progesterone); progesterone 5alpha-reductase; steroid 5-alpha-reductase): NADP + 5alpha-Pregnane-3,20-dione = NADPH + H+ + Progesterone
- VMH HMR_2002: Nicotinamide adenine dinucleotide phosphate + 5alpha-Pregnane-3,20-dione => h + Nicotinamide adenine dinucleotide phosphate - reduced + progesterone
